Pathway figure: Mechanism of modulation on sphingolipids by silibinin (A), xanthohumol (B) and Res (C)
Paper: Cancer Prevention and Therapy with Polyphenols: Sphingolipid-Mediated Mechanisms. Michele Dei Cas, et al. Nutrients. 2018 Jul;10(7):940. PMC6073226, F6

Caption: Mechanism of modulation on sphingolipids by silibinin (A), xanthohumol (B) and Res (C). It is depicted with an asterisk (*) enzymatic pathway, with plus (+) red-regulated pathway and with minus (−) down-regulation ones.
